One subsystem of Recon3D, a genome-scale metabolic model of Homo sapiens, version 3.01: 1 reaction and 1 gene.

1. NADH:Phylloquinone Oxidoreductase, EC 1.6.5.2
   H+ + NADH + Phylloquinone → NAD+ + Phylloquinol  (cytosol)
   Genes: NQO1
   KEGG R03816

Subsystem: Vitamin K metabolism